(5Z,8Z,11Z,14Z)-eicosatetraenoate + reduced [NADPH--hemoprotein reductase] + O2 = (14R,15S)-epoxy-(5Z,8Z,11Z)-eicosatrienoate + oxidized [NADPH--hemoprotein reductase] + H2O + H(+)
Rhea reaction RHEA:49860

Left side:
- (5Z,8Z,11Z,14Z)-eicosatetraenoate [arachidonate]: CHEBI:32395; formula C20H31O2, charge -1; SMILES CCCCC/C=C\C/C=C\C/C=C\C/C=C\CCCC(=O)[O-]
- reduced [NADPH--hemoprotein reductase]: GENERIC:11964; reactive part FMNH2 (CHEBI:57618)
- O2 [dioxygen]: CHEBI:15379; formula O2, charge 0; SMILES O=O
Right side:
- (14R,15S)-epoxy-(5Z,8Z,11Z)-eicosatrienoate [(14R,15S)-EET(1−)]: CHEBI:131965; formula C20H31O3, charge -1; SMILES CCCCC[C@@H]1O[C@@H]1C/C=C\C/C=C\C/C=C\CCCC(=O)[O-]
- oxidized [NADPH--hemoprotein reductase]: GENERIC:11965; reactive part FMN (CHEBI:58210)
- H2O [water]: CHEBI:15377; formula H2O, charge 0; SMILES O
- H(+) [hydron]: CHEBI:15378; formula H, charge 1; SMILES [H+]
Reaction SMILES (left to right): CCCCC/C=C\C/C=C\C/C=C\C/C=C\CCCC(=O)[O-].CC1=C(C)C=C2C(=C1)NC1=C(NC(=O)NC1=O)N2C[C@H](O)[C@H](O)[C@H](O)COP(=O)([O-])[O-].O=O>>CCCCC[C@@H]1O[C@@H]1C/C=C\C/C=C\C/C=C\CCCC(=O)[O-].CC1=C(C)C=C2C(=C1)/N=C1/C(=O)[N-]C(=O)N=C1N2C[C@H](O)[C@H](O)[C@H](O)COP(=O)([O-])[O-].[H]O[H].[H+]
Status: approved, chemically balanced.
Gene Ontology function: GO:0008404 arachidonate 14,15-epoxygenase activity
Specific form of: (5Z,8Z,11Z,14Z)-eicosatetraenoate + reduced [NADPH--hemoprotein reductase] + O2 = 14,15-epoxy-(5Z,8Z,11Z)-eicosatrienoate + oxidized [NADPH--hemoprotein reductase] + H2O + H(+) (RHEA:51472)

Enzymes curated in Swiss-Prot (36 proteins, 15 organisms):
- Homo sapiens (Human): CYP1A1, Cytochrome P450 1A1 (P04798; physiological direction left-to-right; experimental; PMID:19965576, PMID:20972997); CYP1A2, Cytochrome P450 1A2 (P05177; physiological direction left-to-right; experimental; PMID:19965576); CYP3A4, Cytochrome P450 3A4 (P08684; physiological direction left-to-right; experimental; PMID:19965576); CYP2C8, Cytochrome P450 2C8 (P10632; physiological direction left-to-right; experimental; PMID:19965576, PMID:7574697); CYP2C9, Cytochrome P450 2C9 (P11712; physiological direction left-to-right; experimental; PMID:19965576, PMID:7574697); CYP2C19, Cytochrome P450 2C19 (P33261; physiological direction left-to-right; experimental; PMID:19965576, PMID:20972997); CYP2J2, Cytochrome P450 2J2 (P51589; physiological direction left-to-right; experimental; PMID:19965576, PMID:8631948); CYP1B1, Cytochrome P450 1B1 (Q16678; physiological direction left-to-right; experimental; PMID:20972997)
- Mus musculus (Mouse): Cyp1a1, Cytochrome P450 1A1 (P00184; physiological direction left-to-right; by similarity); Cyp1a2, Cytochrome P450 1A2 (P00186; physiological direction left-to-right; by similarity); Cyp2c40, Cytochrome P450 2C40 (P56657; physiological direction left-to-right; experimental; PMID:10908295); Cyp1b1, Cytochrome P450 1B1 (Q64429; physiological direction left-to-right; by similarity)
- Rattus norvegicus (Rat): Cyp1a1, Cytochrome P450 1A1 (P00185; physiological direction left-to-right; experimental; PMID:20972997); Cyp1a2, Cytochrome P450 1A2 (P04799; physiological direction left-to-right; by similarity); Cyp2c11, Cytochrome P450 2C11 (P08683; physiological direction left-to-right; experimental; PMID:10491410); Cyp2c23, Cytochrome P450 2C23 (P24470; physiological direction left-to-right; experimental; PMID:10491410); Cyp1b1, Cytochrome P450 1B1 (Q64678; physiological direction left-to-right; experimental; PMID:20972997)
- Balaenoptera acutorostrata (Common minke whale) (Balaena rostrata): CYP1A2, Cytochrome P450 1A2 (Q3LFT9; physiological direction left-to-right; by similarity); CYP1A1, Cytochrome P450 1A1 (Q3LFU0; physiological direction left-to-right; by similarity)
- Callithrix jacchus (White-tufted-ear marmoset) (Simia Jacchus): CYP1A2, Cytochrome P450 1A2 (O77810; physiological direction left-to-right; by similarity)
- Canis lupus familiaris (Dog) (Canis familiaris): CYP1A1, Cytochrome P450 1A1 (P56590; physiological direction left-to-right; by similarity); CYP1A2, Cytochrome P450 1A2 (P56592; physiological direction left-to-right; by similarity)
- Cavia porcellus (Guinea pig): CYP1A1, Cytochrome P450 1A1 (Q06367; physiological direction left-to-right; by similarity); CYP1A2, Cytochrome P450 1A2 (Q64391; physiological direction left-to-right; by similarity)
- Felis catus (Cat) (Felis silvestris catus): CYP1A2, Cytochrome P450 1A2 (Q5KQT6; physiological direction left-to-right; by similarity); CYP1A1, Cytochrome P450 1A1 (Q5KQT7; physiological direction left-to-right; by similarity)
- Macaca fascicularis (Crab-eating macaque) (Cynomolgus monkey): CYP1A2, Cytochrome P450 1A2 (O77809; physiological direction left-to-right; by similarity); CYP1A1, Cytochrome P450 1A1 (P33616; physiological direction left-to-right; by similarity)
- Macaca fuscata fuscata (Japanese macaque): CYP1A2, Cytochrome P450 1A2 (Q4H4C3; physiological direction left-to-right; by similarity)
- Macaca mulatta (Rhesus macaque): CYP1A1, Cytochrome P450 1A1 (Q6GUR1; physiological direction left-to-right; by similarity)
- Mesocricetus auratus (Golden hamster): CYP1A2, Cytochrome P450 1A2 (P24453; physiological direction left-to-right; by similarity); CYP1A1, Cytochrome P450 1A1 (Q00557; physiological direction left-to-right; by similarity)
- Oryctolagus cuniculus (Rabbit): CYP1A2, Cytochrome P450 1A2 (P00187; physiological direction left-to-right; by similarity); CYP1A1, Cytochrome P450 1A1 (P05176; physiological direction left-to-right; by similarity)
- Ovis aries (Sheep): CYP1A1, Cytochrome P450 1A1 (P56591; physiological direction left-to-right; by similarity)
- Pongo abelii (Sumatran orangutan) (Pongo pygmaeus abelii): CYP1A2, Cytochrome P450 1A2 (Q5RBQ1; physiological direction left-to-right; by similarity)

Literature: PMID:19965576, PMID:20972997, PMID:8631948, PMID:10908295, PMID:10491410, PMID:7574697
